Relations of Homo sapiens alpha-D-Man-(1->2)-alpha-D-Man-(1->2)-alpha-D-Man-(1->3)-[alpha-D-Man-(1->2)-alpha-D-Man-(1->3)-[alpha-D-Man-(1->2)-alpha-D-Man-(1->6)]-alpha-D-Man-(1->6)]-beta-D-Man-(1->4)-beta-D-GlcNAc-(1->4)-D-GlcNAc(PP-Dol)(2-) in HumanCyc, through Pathway Commons
Pathway Commons derived these pairs by rule from the database's reactions. Any PMIDs belong to those reactions, and may not test the pair.

alpha-D-Man-(1->2)-alpha-D-Man-(1->2)-alpha-D-Man-(1->3)-[alpha-D-Man-(1->2)-alpha-D-Man-(1->3)-[alpha-D-Man-(1->2)-alpha-D-Man-(1->6)]-alpha-D-Man-(1->6)]-beta-D-Man-(1->4)-beta-D-GlcNAc-(1->4)-D-GlcNAc(PP-Dol)(2-) is produced from dolichyl D-mannosyl phosphate.
alpha-D-Man-(1->2)-alpha-D-Man-(1->2)-alpha-D-Man-(1->3)-[alpha-D-Man-(1->2)-alpha-D-Man-(1->3)-[alpha-D-Man-(1->2)-alpha-D-Man-(1->6)]-alpha-D-Man-(1->6)]-beta-D-Man-(1->4)-beta-D-GlcNAc-(1->4)-D-GlcNAc(PP-Dol)(2-) is used to produce dolichyl phosphate.
alpha-D-Man-(1->2)-alpha-D-Man-(1->2)-alpha-D-Man-(1->3)-[alpha-D-Man-(1->2)-alpha-D-Man-(1->3)-[alpha-D-Man-(1->2)-alpha-D-Man-(1->6)]-alpha-D-Man-(1->6)]-beta-D-Man-(1->4)-beta-D-GlcNAc-(1->4)-D-GlcNAc(PP-Dol)(2-) reacts with dolichyl beta-D-glucosyl phosphate(1-).